Drug group: 5-Nitrofuran antibacterial
KEGG drug group DG01553

Class
- Antibacterial

Members
- Hydantoin type nitrofuran
- D00439  Nitrofurantoin (JAN/USP/INN)  <US>
- D07243  Nifurtoinol (INN)
- D07998  Furazidin
- D00862  Nitrofurazone (USP); Nitrofural (INN)
- D07111  Nifuroxazide (INN)
- D07251  Nifurzide (INN)
- D01050  Nifuratel (USAN)
- D00830  Furazolidone (USP/INN)
- Furazolium
- D04274  Furazolium chloride (USAN/INN)
- D04275  Furazolium tartrate (USAN)
- D02510  Furaltadone (INN)
- D02511  Furalazine (prop.INN)
- D02513  Nifurpirinol (USAN)
- D02514  Nifuradene (USAN/INN)
- D02538  Sodium nifurstyrenate
- D04714  Levofuraltadone (USAN/INN)
- D05159  Nifuraldezone (USAN/INN)
- D05160  Nifuratrone (USAN/INN)
- D05161  Nifurdazil (USAN/INN)
- D05162  Nifurimide (USAN)
- D05164  Nifurquinazol (USAN/INN)
- D05167  Nifurthiazole (USAN/INN)
